Relations of Homo sapiens SNAR-G2 in Comparative Toxicogenomics Database, through Pathway Commons

SNAR-G2 is affected by Nicotine [PMID 28065790]; benzo[a]pyrene [PMID 27901495]; glycerol [PMID 28065790]; propane-1,2-diol [PMID 28065790]; rotenone [PMID 29955902]; silicon dioxide [PMID 34973136].